Caption: Metabolic pathway for ethanol utilization and mevalonic acid production. Enzymes involved in the pathway include: ADH alcohol dehydrogenase, ALDH aldehyde dehydrogenase, ACS acetyl-CoA synthetase, ACAT acetyl-CoA acetyltransferase, HMGS HMG-CoA (3-hydroxy-3-methylglutaryl CoA) synthase, HMGR HMG-CoA reductase
Paper: Metabolic engineering of Escherichia coli for the utilization of ethanol. Yujin Cao, et al. J Biol Res (Thessalon). 2020 Dec;27:1. PMC6975068, F1
Pathway figure: Metabolic pathway for ethanol utilization and mevalonic acid production
